MNXR112435: 11beta,17beta-dihydroxy-4-androsten-3-one:NAD+ 17-oxidoreductase

Reaction: NADH + H(+) + 11beta-hydroxyandrost-4-ene-3,17-dione = 11beta,17beta-dihydroxyandrost-4-ene-3-one + NAD(+)
Mass and charge balanced.
Compounds:
- NADH (MNXM10; chebi:57945), C21H27N7O14P2, charge -2, SMILES NC(=O)C1=CN([C@@H]2O[C@H](COP(=O)([O-])OP(=O)([O-])OC[C@H]3O[C@@H](N4C=NC5=C4N=CN=C5N)[C@H](O)[C@@H]3O)[C@@H](O)[C@H]2O)C=CC1
- H(+) (MNXM1; mnx:PROTON), H, charge 1, SMILES [H+]
- 11beta-hydroxyandrost-4-ene-3,17-dione (MNXM2593; chebi:27967), C19H26O3, charge 0, SMILES C[C@]12CCC(=O)C=C1CC[C@@H]1[C@@H]2[C@@H](O)C[C@]2(C)C(=O)CC[C@@H]12
- 11beta,17beta-dihydroxyandrost-4-ene-3-one (MNXM738759; chebi:81481), C19H28O3, charge 0, SMILES C[C@]12C[C@H](O)[C@H]3[C@@H](CCC4=CC(=O)CC[C@@]43C)[C@@H]1CC[C@@H]2O
- NAD(+) (MNXM8; chebi:57540), C21H26N7O14P2, charge -1, SMILES NC(=O)C1=CC=C[N+]([C@@H]2O[C@H](COP(=O)([O-])OP(=O)([O-])OC[C@H]3O[C@@H](N4C=NC5=C4N=CN=C5N)[C@H](O)[C@@H]3O)[C@@H](O)[C@H]2O)=C1
EC numbers: 1.1.1.239 (3alpha-(17beta)-hydroxysteroid dehydrogenase (NAD(+))); 1.1.1.62 (17beta-estradiol 17-dehydrogenase)

The same reaction in each source database:
- KEGG R08945 (11beta,17beta-dihydroxy-4-androsten-3-one:NAD+ 17-oxidoreductase): 11beta,17beta-Dihydroxy-4-androsten-3-one + NAD+ <=> 11beta-Hydroxyandrost-4-ene-3,17-dione + NADH + H+
- MetaCyc RXN-22014: 11beta-hydroxytestosterone + NAD+ <=> 11beta-hydroxyandrostenedione + NADH + H+
- ModelSEED rxn14007 (11beta,17beta-dihydroxy-4-androsten-3-one:NAD+ 17-oxidoreductase; R08945): NAD + 11beta-Hydroxytestosterone = NADH + H+ + 4-Androsten-11beta-ol-3,17-dione
